methacrylaldehyde (part 14 of 27)
Homo sapiens, Comparative Toxicogenomics Database, MeSH C039175

- [Acrolein co-treated with methacrylaldehyde co-treated with alpha-pinene co-treated with Ozone] results in increased expression of METTL8 mRNA (PMID 32699268)
- [Air Pollutants results in increased abundance of [Acrolein co-treated with methacrylaldehyde co-treated with alpha-pinene co-treated with Ozone]] which results in increased expression of METTL8 mRNA (PMID 32699268)
- [Acrolein co-treated with methacrylaldehyde co-treated with alpha-pinene co-treated with Ozone] results in increased oxidation of MFN1 mRNA (PMID 32699268)
- [Air Pollutants results in increased abundance of [Acrolein co-treated with methacrylaldehyde co-treated with alpha-pinene co-treated with Ozone]] which results in increased oxidation of MFN1 mRNA (PMID 32699268)
- [Acrolein co-treated with methacrylaldehyde co-treated with alpha-pinene co-treated with Ozone] results in increased expression of MFSD8 mRNA (PMID 32699268)
- [Air Pollutants results in increased abundance of [Acrolein co-treated with methacrylaldehyde co-treated with alpha-pinene co-treated with Ozone]] which results in increased expression of MFSD8 mRNA (PMID 32699268)
- [Acrolein co-treated with methacrylaldehyde co-treated with alpha-pinene co-treated with Ozone] results in increased oxidation of MGAT1 mRNA (PMID 32699268)
- [Acrolein co-treated with methacrylaldehyde co-treated with Ozone] results in increased oxidation of MGAT1 mRNA (PMID 32845096)
- [Air Pollutants results in increased abundance of [Acrolein co-treated with methacrylaldehyde co-treated with alpha-pinene co-treated with Ozone]] which results in increased oxidation of MGAT1 mRNA (PMID 32699268)
- [Acrolein co-treated with methacrylaldehyde co-treated with alpha-pinene co-treated with Ozone] results in decreased expression of MIA3 mRNA (PMID 32699268)
- [Air Pollutants results in increased abundance of [Acrolein co-treated with methacrylaldehyde co-treated with alpha-pinene co-treated with Ozone]] which results in decreased expression of MIA3 mRNA (PMID 32699268)
- [Acrolein co-treated with methacrylaldehyde co-treated with alpha-pinene co-treated with Ozone] results in increased expression of and results in increased oxidation of MIB2 mRNA (PMID 32699268)
- [Acrolein co-treated with methacrylaldehyde co-treated with Ozone] results in increased expression of MIB2 mRNA (PMID 32845096)
- [Air Pollutants results in increased abundance of [Acrolein co-treated with methacrylaldehyde co-treated with alpha-pinene co-treated with Ozone]] which results in increased expression of and results in increased oxidation of MIB2 mRNA (PMID 32699268)
- [Acrolein co-treated with methacrylaldehyde co-treated with alpha-pinene co-treated with Ozone] results in increased oxidation of MICU1 mRNA (PMID 32699268)
- [Air Pollutants results in increased abundance of [Acrolein co-treated with methacrylaldehyde co-treated with alpha-pinene co-treated with Ozone]] which results in increased oxidation of MICU1 mRNA (PMID 32699268)
- [Acrolein co-treated with methacrylaldehyde co-treated with alpha-pinene co-treated with Ozone] results in increased oxidation of MIEF1 mRNA (PMID 32699268)
- [Air Pollutants results in increased abundance of [Acrolein co-treated with methacrylaldehyde co-treated with alpha-pinene co-treated with Ozone]] which results in increased oxidation of MIEF1 mRNA (PMID 32699268)
- [Acrolein co-treated with methacrylaldehyde co-treated with alpha-pinene co-treated with Ozone] affects the expression of MIER3 mRNA (PMID 32699268)
- [Air Pollutants results in increased abundance of [Acrolein co-treated with methacrylaldehyde co-treated with alpha-pinene co-treated with Ozone]] which affects the expression of MIER3 mRNA (PMID 32699268)
- [Acrolein co-treated with methacrylaldehyde co-treated with alpha-pinene co-treated with Ozone] results in increased expression of MIF4GD mRNA (PMID 32699268)
- [Air Pollutants results in increased abundance of [Acrolein co-treated with methacrylaldehyde co-treated with alpha-pinene co-treated with Ozone]] which results in increased expression of MIF4GD mRNA (PMID 32699268)
- [Acrolein co-treated with methacrylaldehyde co-treated with alpha-pinene co-treated with Ozone] results in decreased expression of MIGA1 mRNA (PMID 32699268)
- [Air Pollutants results in increased abundance of [Acrolein co-treated with methacrylaldehyde co-treated with alpha-pinene co-treated with Ozone]] which results in decreased expression of MIGA1 mRNA (PMID 32699268)
- [Acrolein co-treated with methacrylaldehyde co-treated with alpha-pinene co-treated with Ozone] results in increased oxidation of MIIP mRNA (PMID 32699268)
- [Air Pollutants results in increased abundance of [Acrolein co-treated with methacrylaldehyde co-treated with alpha-pinene co-treated with Ozone]] which results in increased oxidation of MIIP mRNA (PMID 32699268)
- [Acrolein co-treated with methacrylaldehyde co-treated with alpha-pinene co-treated with Ozone] results in decreased expression of MIR100HG mRNA (PMID 32699268)
- [Air Pollutants results in increased abundance of [Acrolein co-treated with methacrylaldehyde co-treated with alpha-pinene co-treated with Ozone]] which results in decreased expression of MIR100HG mRNA (PMID 32699268)
- [Acrolein co-treated with methacrylaldehyde co-treated with alpha-pinene co-treated with Ozone] results in decreased expression of MIR17HG mRNA (PMID 32699268)
- [Air Pollutants results in increased abundance of [Acrolein co-treated with methacrylaldehyde co-treated with alpha-pinene co-treated with Ozone]] which results in decreased expression of MIR17HG mRNA (PMID 32699268)
- [Acrolein co-treated with methacrylaldehyde co-treated with alpha-pinene co-treated with Ozone] results in increased expression of MIR205HG mRNA (PMID 32699268)
- [Air Pollutants results in increased abundance of [Acrolein co-treated with methacrylaldehyde co-treated with alpha-pinene co-treated with Ozone]] which results in increased expression of MIR205HG mRNA (PMID 32699268)
- [Acrolein co-treated with methacrylaldehyde co-treated with alpha-pinene co-treated with Ozone] results in decreased expression of MIR22HG mRNA (PMID 32699268)
- [Air Pollutants results in increased abundance of [Acrolein co-treated with methacrylaldehyde co-treated with alpha-pinene co-treated with Ozone]] which results in decreased expression of MIR22HG mRNA (PMID 32699268)
- [Acrolein co-treated with methacrylaldehyde co-treated with alpha-pinene co-treated with Ozone] results in increased expression of MIRLET7A1HG mRNA (PMID 32699268)
- [Air Pollutants results in increased abundance of [Acrolein co-treated with methacrylaldehyde co-treated with alpha-pinene co-treated with Ozone]] which results in increased expression of MIRLET7A1HG mRNA (PMID 32699268)
- [Acrolein co-treated with methacrylaldehyde co-treated with alpha-pinene co-treated with Ozone] affects the expression of MITF mRNA (PMID 32699268)
- [Air Pollutants results in increased abundance of [Acrolein co-treated with methacrylaldehyde co-treated with alpha-pinene co-treated with Ozone]] which affects the expression of MITF mRNA (PMID 32699268)
- [Acrolein co-treated with methacrylaldehyde co-treated with alpha-pinene co-treated with Ozone] results in increased oxidation of MKI67 mRNA (PMID 32699268)
- [Air Pollutants results in increased abundance of [Acrolein co-treated with methacrylaldehyde co-treated with alpha-pinene co-treated with Ozone]] which results in increased oxidation of MKI67 mRNA (PMID 32699268)
- [Acrolein co-treated with methacrylaldehyde co-treated with alpha-pinene co-treated with Ozone] results in decreased expression of MKLN1 mRNA (PMID 32699268)
- [Acrolein co-treated with methacrylaldehyde co-treated with Ozone] results in decreased expression of MKLN1 mRNA (PMID 32845096)
- [Air Pollutants results in increased abundance of [Acrolein co-treated with methacrylaldehyde co-treated with alpha-pinene co-treated with Ozone]] which results in decreased expression of MKLN1 mRNA (PMID 32699268)
- [Acrolein co-treated with methacrylaldehyde co-treated with alpha-pinene co-treated with Ozone] results in increased oxidation of MKS1 mRNA (PMID 32699268)
- [Air Pollutants results in increased abundance of [Acrolein co-treated with methacrylaldehyde co-treated with alpha-pinene co-treated with Ozone]] which results in increased oxidation of MKS1 mRNA (PMID 32699268)
- [Acrolein co-treated with methacrylaldehyde co-treated with alpha-pinene co-treated with Ozone] affects the expression of and affects the oxidation of MLH1 mRNA (PMID 32699268)
- [Acrolein co-treated with methacrylaldehyde co-treated with Ozone] results in decreased expression of MLH1 mRNA (PMID 32845096)
- [Air Pollutants results in increased abundance of [Acrolein co-treated with methacrylaldehyde co-treated with alpha-pinene co-treated with Ozone]] which affects the expression of and affects the oxidation of MLH1 mRNA (PMID 32699268)
- [Acrolein co-treated with methacrylaldehyde co-treated with alpha-pinene co-treated with Ozone] results in increased expression of and results in increased oxidation of MME mRNA (PMID 32699268)
- [Acrolein co-treated with methacrylaldehyde co-treated with Ozone] results in increased oxidation of MME mRNA (PMID 32845096)
- [Air Pollutants results in increased abundance of [Acrolein co-treated with methacrylaldehyde co-treated with alpha-pinene co-treated with Ozone]] which results in increased expression of and results in increased oxidation of MME mRNA (PMID 32699268)
- [Acrolein co-treated with methacrylaldehyde co-treated with alpha-pinene co-treated with Ozone] results in increased oxidation of MOB1A mRNA (PMID 32699268)
- [Air Pollutants results in increased abundance of [Acrolein co-treated with methacrylaldehyde co-treated with alpha-pinene co-treated with Ozone]] which results in increased oxidation of MOB1A mRNA (PMID 32699268)
- [Acrolein co-treated with methacrylaldehyde co-treated with alpha-pinene co-treated with Ozone] results in decreased expression of and results in increased oxidation of MOB3C mRNA (PMID 32699268)
- [Air Pollutants results in increased abundance of [Acrolein co-treated with methacrylaldehyde co-treated with alpha-pinene co-treated with Ozone]] which results in decreased expression of and results in increased oxidation of MOB3C mRNA (PMID 32699268)
- [Acrolein co-treated with methacrylaldehyde co-treated with alpha-pinene co-treated with Ozone] results in increased expression of MOCS1 mRNA (PMID 32699268)
- [Air Pollutants results in increased abundance of [Acrolein co-treated with methacrylaldehyde co-treated with alpha-pinene co-treated with Ozone]] which results in increased expression of MOCS1 mRNA (PMID 32699268)
- [Acrolein co-treated with methacrylaldehyde co-treated with alpha-pinene co-treated with Ozone] results in increased expression of and results in increased oxidation of MOGS mRNA (PMID 32699268)
- [Air Pollutants results in increased abundance of [Acrolein co-treated with methacrylaldehyde co-treated with alpha-pinene co-treated with Ozone]] which results in increased expression of and results in increased oxidation of MOGS mRNA (PMID 32699268)
- [Acrolein co-treated with methacrylaldehyde co-treated with alpha-pinene co-treated with Ozone] results in decreased expression of and results in increased oxidation of MON2 mRNA (PMID 32699268)
- [Air Pollutants results in increased abundance of [Acrolein co-treated with methacrylaldehyde co-treated with alpha-pinene co-treated with Ozone]] which results in decreased expression of and results in increased oxidation of MON2 mRNA (PMID 32699268)
- [Acrolein co-treated with methacrylaldehyde co-treated with alpha-pinene co-treated with Ozone] results in increased oxidation of MORC3 mRNA (PMID 32699268)
- [Air Pollutants results in increased abundance of [Acrolein co-treated with methacrylaldehyde co-treated with alpha-pinene co-treated with Ozone]] which results in increased oxidation of MORC3 mRNA (PMID 32699268)
- [Acrolein co-treated with methacrylaldehyde co-treated with alpha-pinene co-treated with Ozone] results in increased expression of MORN2 mRNA (PMID 32699268)
- [Air Pollutants results in increased abundance of [Acrolein co-treated with methacrylaldehyde co-treated with alpha-pinene co-treated with Ozone]] which results in increased expression of MORN2 mRNA (PMID 32699268)
- [Acrolein co-treated with methacrylaldehyde co-treated with alpha-pinene co-treated with Ozone] results in increased expression of MOV10 mRNA (PMID 32699268)
- [Acrolein co-treated with methacrylaldehyde co-treated with Ozone] results in increased expression of MOV10 mRNA (PMID 32845096)
- [Air Pollutants results in increased abundance of [Acrolein co-treated with methacrylaldehyde co-treated with alpha-pinene co-treated with Ozone]] which results in increased expression of MOV10 mRNA (PMID 32699268)
- [Acrolein co-treated with methacrylaldehyde co-treated with alpha-pinene co-treated with Ozone] results in increased expression of MPDZ mRNA (PMID 32699268)
- [Acrolein co-treated with methacrylaldehyde co-treated with Ozone] results in increased expression of MPDZ mRNA (PMID 32845096)
- [Air Pollutants results in increased abundance of [Acrolein co-treated with methacrylaldehyde co-treated with alpha-pinene co-treated with Ozone]] which results in increased expression of MPDZ mRNA (PMID 32699268)
- [Acrolein co-treated with methacrylaldehyde co-treated with alpha-pinene co-treated with Ozone] results in increased oxidation of MPP1 mRNA (PMID 32699268)
- [Air Pollutants results in increased abundance of [Acrolein co-treated with methacrylaldehyde co-treated with alpha-pinene co-treated with Ozone]] which results in increased oxidation of MPP1 mRNA (PMID 32699268)
- [Acrolein co-treated with methacrylaldehyde co-treated with alpha-pinene co-treated with Ozone] results in increased expression of MPP2 mRNA (PMID 32699268)
- [Air Pollutants results in increased abundance of [Acrolein co-treated with methacrylaldehyde co-treated with alpha-pinene co-treated with Ozone]] which results in increased expression of MPP2 mRNA (PMID 32699268)
- [Acrolein co-treated with methacrylaldehyde co-treated with alpha-pinene co-treated with Ozone] results in increased oxidation of MPRIP mRNA (PMID 32699268)
- [Air Pollutants results in increased abundance of [Acrolein co-treated with methacrylaldehyde co-treated with alpha-pinene co-treated with Ozone]] which results in increased oxidation of MPRIP mRNA (PMID 32699268)
- [Acrolein co-treated with methacrylaldehyde co-treated with alpha-pinene co-treated with Ozone] results in decreased expression of MPST mRNA (PMID 32699268)
- [Acrolein co-treated with methacrylaldehyde co-treated with Ozone] results in decreased expression of MPST mRNA (PMID 32845096)
- [Air Pollutants results in increased abundance of [Acrolein co-treated with methacrylaldehyde co-treated with alpha-pinene co-treated with Ozone]] which results in decreased expression of MPST mRNA (PMID 32699268)
- [Acrolein co-treated with methacrylaldehyde co-treated with alpha-pinene co-treated with Ozone] results in increased expression of and results in increased oxidation of MRC2 mRNA (PMID 32699268)
- [Acrolein co-treated with methacrylaldehyde co-treated with Ozone] results in increased expression of MRC2 mRNA (PMID 32845096)
- [Air Pollutants results in increased abundance of [Acrolein co-treated with methacrylaldehyde co-treated with alpha-pinene co-treated with Ozone]] which results in increased expression of and results in increased oxidation of MRC2 mRNA (PMID 32699268)
- [Acrolein co-treated with methacrylaldehyde co-treated with alpha-pinene co-treated with Ozone] results in increased oxidation of MRFAP1 mRNA (PMID 32699268)
- [Air Pollutants results in increased abundance of [Acrolein co-treated with methacrylaldehyde co-treated with alpha-pinene co-treated with Ozone]] which results in increased oxidation of MRFAP1 mRNA (PMID 32699268)
- [Acrolein co-treated with methacrylaldehyde co-treated with alpha-pinene co-treated with Ozone] results in increased expression of MROH1 mRNA (PMID 32699268)
- [Acrolein co-treated with methacrylaldehyde co-treated with Ozone] results in increased expression of MROH1 mRNA (PMID 32845096)
- [Air Pollutants results in increased abundance of [Acrolein co-treated with methacrylaldehyde co-treated with alpha-pinene co-treated with Ozone]] which results in increased expression of MROH1 mRNA (PMID 32699268)
- [Acrolein co-treated with methacrylaldehyde co-treated with Ozone] results in increased oxidation of MRPL23 mRNA (PMID 32845096)
- [Acrolein co-treated with methacrylaldehyde co-treated with alpha-pinene co-treated with Ozone] results in increased oxidation of MRPL3 mRNA (PMID 32699268)
- [Air Pollutants results in increased abundance of [Acrolein co-treated with methacrylaldehyde co-treated with alpha-pinene co-treated with Ozone]] which results in increased oxidation of MRPL3 mRNA (PMID 32699268)
- [Acrolein co-treated with methacrylaldehyde co-treated with alpha-pinene co-treated with Ozone] results in increased oxidation of MRPL38 mRNA (PMID 32699268)
- [Air Pollutants results in increased abundance of [Acrolein co-treated with methacrylaldehyde co-treated with alpha-pinene co-treated with Ozone]] which results in increased oxidation of MRPL38 mRNA (PMID 32699268)
- [Acrolein co-treated with methacrylaldehyde co-treated with alpha-pinene co-treated with Ozone] results in increased oxidation of MRPL4 mRNA (PMID 32699268)
- [Air Pollutants results in increased abundance of [Acrolein co-treated with methacrylaldehyde co-treated with alpha-pinene co-treated with Ozone]] which results in increased oxidation of MRPL4 mRNA (PMID 32699268)
- [Acrolein co-treated with methacrylaldehyde co-treated with alpha-pinene co-treated with Ozone] results in decreased expression of MRPL42 mRNA (PMID 32699268)
- [Air Pollutants results in increased abundance of [Acrolein co-treated with methacrylaldehyde co-treated with alpha-pinene co-treated with Ozone]] which results in decreased expression of MRPL42 mRNA (PMID 32699268)
- [Acrolein co-treated with methacrylaldehyde co-treated with alpha-pinene co-treated with Ozone] results in increased oxidation of MRPL58 mRNA (PMID 32699268)
- [Air Pollutants results in increased abundance of [Acrolein co-treated with methacrylaldehyde co-treated with alpha-pinene co-treated with Ozone]] which results in increased oxidation of MRPL58 mRNA (PMID 32699268)
- [Acrolein co-treated with methacrylaldehyde co-treated with alpha-pinene co-treated with Ozone] results in increased expression of MRPS16 mRNA (PMID 32699268)
- [Air Pollutants results in increased abundance of [Acrolein co-treated with methacrylaldehyde co-treated with alpha-pinene co-treated with Ozone]] which results in increased expression of MRPS16 mRNA (PMID 32699268)
- [Acrolein co-treated with methacrylaldehyde co-treated with alpha-pinene co-treated with Ozone] results in increased oxidation of MRPS27 mRNA (PMID 32699268)
- [Acrolein co-treated with methacrylaldehyde co-treated with Ozone] results in increased oxidation of MRPS27 mRNA (PMID 32845096)
- [Air Pollutants results in increased abundance of [Acrolein co-treated with methacrylaldehyde co-treated with alpha-pinene co-treated with Ozone]] which results in increased oxidation of MRPS27 mRNA (PMID 32699268)
- [Acrolein co-treated with methacrylaldehyde co-treated with alpha-pinene co-treated with Ozone] results in increased oxidation of MRPS6 mRNA (PMID 32699268)
- [Air Pollutants results in increased abundance of [Acrolein co-treated with methacrylaldehyde co-treated with alpha-pinene co-treated with Ozone]] which results in increased oxidation of MRPS6 mRNA (PMID 32699268)
- [Acrolein co-treated with methacrylaldehyde co-treated with alpha-pinene co-treated with Ozone] results in increased oxidation of MRPS7 mRNA (PMID 32699268)
- [Air Pollutants results in increased abundance of [Acrolein co-treated with methacrylaldehyde co-treated with alpha-pinene co-treated with Ozone]] which results in increased oxidation of MRPS7 mRNA (PMID 32699268)
- [Acrolein co-treated with methacrylaldehyde co-treated with alpha-pinene co-treated with Ozone] results in increased expression of MRRF mRNA (PMID 32699268)
- [Air Pollutants results in increased abundance of [Acrolein co-treated with methacrylaldehyde co-treated with alpha-pinene co-treated with Ozone]] which results in increased expression of MRRF mRNA (PMID 32699268)
- [Acrolein co-treated with methacrylaldehyde co-treated with alpha-pinene co-treated with Ozone] results in increased oxidation of MSI2 mRNA (PMID 32699268)
- [Air Pollutants results in increased abundance of [Acrolein co-treated with methacrylaldehyde co-treated with alpha-pinene co-treated with Ozone]] which results in increased oxidation of MSI2 mRNA (PMID 32699268)
- [Acrolein co-treated with methacrylaldehyde co-treated with alpha-pinene co-treated with Ozone] results in decreased expression of MSL3 mRNA (PMID 32699268)
- [Air Pollutants results in increased abundance of [Acrolein co-treated with methacrylaldehyde co-treated with alpha-pinene co-treated with Ozone]] which results in decreased expression of MSL3 mRNA (PMID 32699268)
- [Acrolein co-treated with methacrylaldehyde co-treated with alpha-pinene co-treated with Ozone] results in increased expression of MTA1 mRNA (PMID 32699268)
- [Air Pollutants results in increased abundance of [Acrolein co-treated with methacrylaldehyde co-treated with alpha-pinene co-treated with Ozone]] which results in increased expression of MTA1 mRNA (PMID 32699268)
- [Acrolein co-treated with methacrylaldehyde co-treated with alpha-pinene co-treated with Ozone] results in decreased expression of MTAP mRNA (PMID 32699268)
- [Air Pollutants results in increased abundance of [Acrolein co-treated with methacrylaldehyde co-treated with alpha-pinene co-treated with Ozone]] which results in decreased expression of MTAP mRNA (PMID 32699268)
- [Acrolein co-treated with methacrylaldehyde co-treated with alpha-pinene co-treated with Ozone] results in increased oxidation of MTCH2 mRNA (PMID 32699268)
- [Air Pollutants results in increased abundance of [Acrolein co-treated with methacrylaldehyde co-treated with alpha-pinene co-treated with Ozone]] which results in increased oxidation of MTCH2 mRNA (PMID 32699268)
- [Acrolein co-treated with methacrylaldehyde co-treated with alpha-pinene co-treated with Ozone] results in increased oxidation of MTERF4 mRNA (PMID 32699268)
- [Air Pollutants results in increased abundance of [Acrolein co-treated with methacrylaldehyde co-treated with alpha-pinene co-treated with Ozone]] which results in increased oxidation of MTERF4 mRNA (PMID 32699268)
- [Acrolein co-treated with methacrylaldehyde co-treated with alpha-pinene co-treated with Ozone] results in increased oxidation of MTFR1 mRNA (PMID 32699268)
- [Air Pollutants results in increased abundance of [Acrolein co-treated with methacrylaldehyde co-treated with alpha-pinene co-treated with Ozone]] which results in increased oxidation of MTFR1 mRNA (PMID 32699268)
- [Acrolein co-treated with methacrylaldehyde co-treated with alpha-pinene co-treated with Ozone] results in increased oxidation of MTIF2 mRNA (PMID 32699268)
- [Acrolein co-treated with methacrylaldehyde co-treated with Ozone] results in increased oxidation of MTIF2 mRNA (PMID 32845096)
- [Air Pollutants results in increased abundance of [Acrolein co-treated with methacrylaldehyde co-treated with alpha-pinene co-treated with Ozone]] which results in increased oxidation of MTIF2 mRNA (PMID 32699268)
- [Acrolein co-treated with methacrylaldehyde co-treated with alpha-pinene co-treated with Ozone] results in increased oxidation of MTMR14 mRNA (PMID 32699268)
- [Air Pollutants results in increased abundance of [Acrolein co-treated with methacrylaldehyde co-treated with alpha-pinene co-treated with Ozone]] which results in increased oxidation of MTMR14 mRNA (PMID 32699268)
- [Acrolein co-treated with methacrylaldehyde co-treated with alpha-pinene co-treated with Ozone] results in increased oxidation of MTMR4 mRNA (PMID 32699268)
- [Air Pollutants results in increased abundance of [Acrolein co-treated with methacrylaldehyde co-treated with alpha-pinene co-treated with Ozone]] which results in increased oxidation of MTMR4 mRNA (PMID 32699268)
- [Acrolein co-treated with methacrylaldehyde co-treated with alpha-pinene co-treated with Ozone] results in decreased expression of MTSS1 mRNA (PMID 32699268)
- [Air Pollutants results in increased abundance of [Acrolein co-treated with methacrylaldehyde co-treated with alpha-pinene co-treated with Ozone]] which results in decreased expression of MTSS1 mRNA (PMID 32699268)
- [Acrolein co-treated with methacrylaldehyde co-treated with Ozone] results in increased oxidation of MTSS1L mRNA (PMID 32845096)
- [Acrolein co-treated with methacrylaldehyde co-treated with alpha-pinene co-treated with Ozone] results in increased oxidation of MTSS2 mRNA (PMID 32699268)
- [Air Pollutants results in increased abundance of [Acrolein co-treated with methacrylaldehyde co-treated with alpha-pinene co-treated with Ozone]] which results in increased oxidation of MTSS2 mRNA (PMID 32699268)
- [Acrolein co-treated with methacrylaldehyde co-treated with alpha-pinene co-treated with Ozone] results in increased expression of MTUS1 mRNA (PMID 32699268)
- [Air Pollutants results in increased abundance of [Acrolein co-treated with methacrylaldehyde co-treated with alpha-pinene co-treated with Ozone]] which results in increased expression of MTUS1 mRNA (PMID 32699268)
- [Acrolein co-treated with methacrylaldehyde co-treated with alpha-pinene co-treated with Ozone] results in increased oxidation of MUS81 mRNA (PMID 32699268)
- [Air Pollutants results in increased abundance of [Acrolein co-treated with methacrylaldehyde co-treated with alpha-pinene co-treated with Ozone]] which results in increased oxidation of MUS81 mRNA (PMID 32699268)
- [Acrolein co-treated with methacrylaldehyde co-treated with alpha-pinene co-treated with Ozone] results in increased oxidation of MUTYH mRNA (PMID 32699268)
- [Air Pollutants results in increased abundance of [Acrolein co-treated with methacrylaldehyde co-treated with alpha-pinene co-treated with Ozone]] which results in increased oxidation of MUTYH mRNA (PMID 32699268)
- [Acrolein co-treated with methacrylaldehyde co-treated with alpha-pinene co-treated with Ozone] results in increased oxidation of MX1 mRNA (PMID 32699268)
- [Air Pollutants results in increased abundance of [Acrolein co-treated with methacrylaldehyde co-treated with alpha-pinene co-treated with Ozone]] which results in increased oxidation of MX1 mRNA (PMID 32699268)
- [Acrolein co-treated with methacrylaldehyde co-treated with alpha-pinene co-treated with Ozone] results in decreased expression of MXD1 mRNA (PMID 32699268)
- [Air Pollutants results in increased abundance of [Acrolein co-treated with methacrylaldehyde co-treated with alpha-pinene co-treated with Ozone]] which results in decreased expression of MXD1 mRNA (PMID 32699268)
- [Acrolein co-treated with methacrylaldehyde co-treated with alpha-pinene co-treated with Ozone] results in increased expression of MXD3 mRNA (PMID 32699268)
- [Air Pollutants results in increased abundance of [Acrolein co-treated with methacrylaldehyde co-treated with alpha-pinene co-treated with Ozone]] which results in increased expression of MXD3 mRNA (PMID 32699268)
- [Acrolein co-treated with methacrylaldehyde co-treated with alpha-pinene co-treated with Ozone] results in decreased expression of MXI1 mRNA (PMID 32699268)
- [Air Pollutants results in increased abundance of [Acrolein co-treated with methacrylaldehyde co-treated with alpha-pinene co-treated with Ozone]] which results in decreased expression of MXI1 mRNA (PMID 32699268)
- [Acrolein co-treated with methacrylaldehyde co-treated with alpha-pinene co-treated with Ozone] results in increased oxidation of MYBBP1A mRNA (PMID 32699268)
- [Acrolein co-treated with methacrylaldehyde co-treated with Ozone] results in increased oxidation of MYBBP1A mRNA (PMID 32845096)
- [Air Pollutants results in increased abundance of [Acrolein co-treated with methacrylaldehyde co-treated with alpha-pinene co-treated with Ozone]] which results in increased oxidation of MYBBP1A mRNA (PMID 32699268)
- [Acrolein co-treated with methacrylaldehyde co-treated with alpha-pinene co-treated with Ozone] results in decreased expression of and results in increased oxidation of MYC mRNA (PMID 32699268)
- [Air Pollutants results in increased abundance of [Acrolein co-treated with methacrylaldehyde co-treated with alpha-pinene co-treated with Ozone]] which results in decreased expression of and results in increased oxidation of MYC mRNA (PMID 32699268)
- [Acrolein co-treated with methacrylaldehyde co-treated with alpha-pinene co-treated with Ozone] results in increased expression of MYCBP mRNA (PMID 32699268)
- [Air Pollutants results in increased abundance of [Acrolein co-treated with methacrylaldehyde co-treated with alpha-pinene co-treated with Ozone]] which results in increased expression of MYCBP mRNA (PMID 32699268)
